Pathway: L-tryptophan biosynthesis
Organism: Haloferax volcanii (strain ATCC 29605 / DSM 3757 / JCM 8879 / NBRC 14742 / NCIMB 2012 / VKM B-1768 / DS2) (Halobacterium volcanii)

Class: Amino-acid biosynthesis

Sub-pathway: L-tryptophan from chorismate
Step 1 of 5: Anthranilate synthase component 1, gene trpE (HVO_2454), UniProt P33975, EC 4.1.3.27
  chorismate + L-glutamine = anthranilate + pyruvate + L-glutamate + H(+) [RHEA:21732]
  Cofactors: Mg(2+)
  Regulation: Feedback inhibited by tryptophan.
  Function: Part of a heterotetrameric complex that catalyzes the two-step biosynthesis of anthranilate, an intermediate in the biosynthesis of L-tryptophan. In the first step, the glutamine-binding beta subunit (TrpG) of anthranilate synthase (AS) provides the glutamine amidotransferase activity which generates ammonia as a substrate that, along with chorismate, is used in the second step, catalyzed by the large alpha subunit of AS (TrpE) to produce anthranilate. In the absence of TrpG, TrpE can synthesize anthranilate directly from chorismate and high concentrations of ammonia (By similarity).
Step 1 of 5: Anthranilate synthase component 2, gene trpG (HVO_2453), UniProt P33974, EC 4.1.3.27
  chorismate + L-glutamine = anthranilate + pyruvate + L-glutamate + H(+) [RHEA:21732]
  Function: Part of a heterotetrameric complex that catalyzes the two-step biosynthesis of anthranilate, an intermediate in the biosynthesis of L-tryptophan. In the first step, the glutamine-binding beta subunit (TrpG) of anthranilate synthase (AS) provides the glutamine amidotransferase activity which generates ammonia as a substrate that, along with chorismate, is used in the second step, catalyzed by the large alpha subunit of AS (TrpE) to produce anthranilate. In the absence of TrpG, TrpE can synthesize anthranilate directly from chorismate and high concentrations of ammonia (By similarity).
Step 2 of 5: Anthranilate phosphoribosyltransferase, gene trpD (HVO_2456), UniProt P52562, EC 2.4.2.18
  N-(5-phospho-beta-D-ribosyl)anthranilate + diphosphate = 5-phospho-alpha-D-ribose 1-diphosphate + anthranilate [RHEA:11768]
  Cofactors: Mg(2+)
  Evidence for the pathway: by sequence model
Step 3 of 5: N-(5'-phosphoribosyl)anthranilate isomerase, gene trpF (HVO_2455), UniProt P52563, EC 5.3.1.24
  N-(5-phospho-beta-D-ribosyl)anthranilate = 1-(2-carboxyphenylamino)-1-deoxy-D-ribulose 5-phosphate [RHEA:21540]
Step 4 of 5: Indole-3-glycerol phosphate synthase, gene trpC (HVO_0787), UniProt P18304, EC 4.1.1.48
  1-(2-carboxyphenylamino)-1-deoxy-D-ribulose 5-phosphate + H(+) = (1S,2R)-1-C-(indol-3-yl)glycerol 3-phosphate + CO2 + H2O [RHEA:23476]
Step 5 of 5: Tryptophan synthase alpha chain, gene trpA (HVO_0789), UniProt P18284, EC 4.2.1.20
  (1S,2R)-1-C-(indol-3-yl)glycerol 3-phosphate + L-serine = D-glyceraldehyde 3-phosphate + L-tryptophan + H2O [RHEA:10532]
  Function: The alpha subunit is responsible for the aldol cleavage of indoleglycerol phosphate to indole and glyceraldehyde 3-phosphate.
  Evidence for the pathway: by sequence model
Step 5 of 5: Tryptophan synthase beta chain, gene trpB (HVO_0788), UniProt P18285, EC 4.2.1.20
  (1S,2R)-1-C-(indol-3-yl)glycerol 3-phosphate + L-serine = D-glyceraldehyde 3-phosphate + L-tryptophan + H2O [RHEA:10532]
  Cofactors: pyridoxal 5'-phosphate
